superpathway of L-arginine, putrescine, and 4-aminobutanoate degradation in Streptomyces coelicolor A3(2)
Subsystem of Sco-GEM, a genome-scale metabolic model of Streptomyces coelicolor A3(2). It holds 1 reaction and 6 genes.
The model file names no subsystems; reactions are grouped by the subsystem or pathway that their identifiers have in BiGG, VMH, KEGG or MetaCyc, so a group may be only a fragment of its pathway.

- 4-(gamma-L-glutamylamino)butanal + H2O + NAD+ → 4-(gamma-L-glutamylamino)butanoate + 2 H+ + NADH in the cytoplasm. gamma-glutamyl-gamma-aminobutyraldehyde dehydrogenase, encoded by SCI35.34c or SCI30A.27c or SCK13.05c or SCO5666 or G_SCO6793 or G_SCO7139. Rhea 28410; KEGG ['R07417', 'R07418']; MetaNetX MNXR123175.

Genes: SCI35.34c, SCI30A.27c, SCK13.05c, SCO5666, G_SCO6793, G_SCO7139